GRM4: pathway-derived functional interactions
Reactome functional interaction network. Organism: Homo sapiens.

GRM4 is acted on by [catalysis] GRK1, GRK2, GRK3, GRK4, GRK5, GRK6, GRK7.
GRM4 is functionally linked, without direction, to [same complex, shared input] ARRB1, ARRB2, GNAI1, GNAI2, GNAI3, GNAO1, GNAT3, GNB1, GNG10, GNG12, GNG13, GNG2, GNG3, GNG4, GNG5, GNG7, GNG8, GNGT1, GNGT2.
GRM4 is inhibited by (-) [inhibition] GPSM1, GPSM3.